C1b-C2b:*-*:C1c+C5a-C2b+C5a; C1c-C2b:O1a-*:C1b+C1c-C2b+C1c
KEGG reaction class RC03599 (atom-type changes at the reaction centre, the different atoms and the matched atoms)
